MNXR206101: reaction in the MetaNetX namespace

Reaction: PMF [side 1] + 3-tyramine [side 1] = PMF [side 2] + 3-tyramine [side 2]
Mass and charge balanced. Transport between compartments.

The same reaction in each source database:
- VMH MTYMt2r: h [extracellular] + m-Tyramine [extracellular] => h [cytosol] + m-Tyramine [cytosol]
